SynGO synapse annotation of C1ql2
Organism: Mus musculus
Type: Gene Ontology causal activity model
Rationale: C1ql2 and C1ql3 Determine Postsynaptic KAR Localization at MF-CA3 Synapses (Fig. 3) via signaling through Nrx3 -> C1ql2/3 -> Kainate receptor (Fig. 5).. Experimental description: Endogenous C1ql2, C1ql3, and GluK2/3 immunoreactivities in WT hippocampus. Arrows indicate CA3 stratum lucidum. Insets show immunoreactivity in mice lacking a corresponding gene to confirm antibody specificity. (Legend Fig. 1A, p. 754)

Annotated activities:
1. activity of C1ql2 [cell-based assay, confocal microscopy, electron microscopy, immunodetection assay, knockout: PMID 27133466]
   part of: neurotransmitter receptor localization to postsynaptic specialization membrane (occurs in hippocampal mossy fiber to CA3 synapse) [PMID 27133466]

Gene products: C1ql2